Ortholog: acetyl-CoA acyltransferase 1
KEGG ortholog K07513
Symbol: ACAA1, POT1
EC: 2.3.1.16

[Reactions catalysed]
* 2 Acetyl-CoA <=> CoA + Acetoacetyl-CoA (R00238)
* Propanoyl-CoA + Acetyl-CoA <=> CoA + 2-Methylacetoacetyl-CoA (R00927)
* Acetyl-CoA + Butanoyl-CoA <=> CoA + 3-Oxohexanoyl-CoA (R01177)
* Octanoyl-CoA + Acetyl-CoA <=> CoA + 3-Oxodecanoyl-CoA (R03778)
* Lauroyl-CoA + Acetyl-CoA <=> CoA + 3-Oxotetradecanoyl-CoA (R03858)
* Tetradecanoyl-CoA + Acetyl-CoA <=> CoA + 3-Oxopalmitoyl-CoA (R03991)
* Propanoyl-CoA + Chenodeoxycholoyl-CoA <=> CoA + 3alpha,7alpha-Dihydroxy-5beta-cholestanoyl-CoA (R04546)
* Decanoyl-CoA + Acetyl-CoA <=> CoA + 3-Oxododecanoyl-CoA (R04742)
* Hexanoyl-CoA + Acetyl-CoA <=> CoA + 3-Oxooctanoyl-CoA (R04747)
* OPC6-CoA + Acetyl-CoA <=> CoA + 3-Oxo-OPC8-CoA (R07891)
* OPC4-CoA + Acetyl-CoA <=> CoA + 3-Oxo-OPC6-CoA (R07895)
* (+)-7-Isojasmonic acid CoA + Acetyl-CoA <=> CoA + 3-Oxo-OPC4-CoA (R07899)
* (4Z,7Z,10Z,13Z,16Z,19Z)-Docosahexaenoyl-CoA + Acetyl-CoA <=> CoA + (6Z,9Z,12Z,15Z,18Z,21Z)-3-Oxotetracosahexaenoyl-CoA (R07937)
* (4Z,7Z,10Z,13Z,16Z)-Docosapentaenoyl-CoA + Acetyl-CoA <=> CoA + (6Z,9Z,12Z,15Z,18Z)-3-Oxotetracosapentaenoyl-CoA (R07953)

[Pathways]
* Fatty acid degradation (map00071)
* Valine, leucine and isoleucine degradation (map00280)
* alpha-Linolenic acid metabolism (map00592)
* Biosynthesis of unsaturated fatty acids (map01040)
* Metabolic pathways (map01100)
* Biosynthesis of secondary metabolites (map01110)
* Fatty acid metabolism (map01212)
* PPAR signaling pathway (map03320)
* Peroxisome (map04146)
* Peroxisome - yeast (map04149)

[Modules]
* beta-Oxidation (M00087)
* Jasmonic acid biosynthesis (M00113)
* beta-Oxidation, peroxisome, VLCFA (M00861)

[Functional classification]
* Enzymes > 2. Transferases > 2.3  Acyltransferases > 2.3.1  Transferring groups other than aminoacyl groups > 2.3.1.16  acetyl-CoA C-acyltransferase

[Genes in model organisms]
* Homo sapiens (human): ACAA1
* Mus musculus (house mouse): Acaa1a, Acaa1b
* Saccharomyces cerevisiae (budding yeast): POT1
* Arabidopsis thaliana (thale cress): PKT4, PKT3, KAT5
* Rattus norvegicus (rat): Acaa1a, Acaa1b
* Danio rerio (zebrafish): acaa1
* Oryza sativa japonica (Japanese rice): 4331150, 4348804

[Cross-references]
* GO: 0003988

[References]
* Hayashi M et al. 2,4-Dichlorophenoxybutyric acid-resistant mutants of Arabidopsis have defects in glyoxysomal fatty acid beta-oxidation. Plant Cell 10:183-95 (1998) PMID:9490742
* GOLDMAN DS. Studies on the fatty acid oxidizing system of animal tissues. VII. The beta-ketoacyl coenzyme A cleavage enzyme. J Biol Chem 208:345-57 (1954)
* Sordillo JE et al. Effects of endotoxin exposure on childhood asthma risk are modified by a genetic polymorphism in ACAA1. BMC Med Genet 12:158 (2011) doi:10.1186/1471-2350-12-158
